methyl-Co(III)-[methylated-thiol-specific corrinoid protein] (cpd42191) in ModelSEED biochemistry

Formed in:
- MTTL + Co(I)-[methylated-thiol-specific corrinoid protein] <=> H2S + methyl-Co(III)-[methylated-thiol-specific corrinoid protein] (rxn52416)
Consumed in:
- CoM + methyl-Co(III)-[methylated-thiol-specific corrinoid protein] <=> H+ + Methyl CoM + Co(I)-[methylated-thiol-specific corrinoid protein] (rxn52417)